Organism: Corynebacterium glutamicum ATCC 13032
Source: RegPrecise 3
Regulator type: RNA regulatory element
Size: 4 genes in 3 operons
Method: comparative genomics reconstruction; positions are relative to the first gene's start codon

Regulated operons:
Operon COG1971
  Element: TCCATTTCGAAGGGG... at -216 (score 45)
  COG1971 (cg1660): Putative membrane protein
Operon COG0530-COG1321
  Element: GTCTGTTGCTGAAGG... at -138 (score 53)
  COG0530 (cg2785): Sodium/calcium exchanger family membrane protein, COG0530
  COG1321 (cg2784): Transcriptional regulator, COG1321
Operon ykoY
  Element: TTCCCGTATTGGAGG... at -204 (score 47.6)
  ykoY (cg2157): Membrane protein TerC, possibly involved in tellurium resistance

Regulon: yybP-ykoY regulon
Regulator family: RF00080
Regulog: yybP-ykoY - Corynebacteriaceae
